diacylglyceryl-N,N,N-trimethylhomoserine (18:2(9Z,12Z)/18:4(5Z,9Z,12Z,15Z)) (cpd30276) in ModelSEED biochemistry

Formed in:
- 2 NADH + O2 + 2 H+ + diacylglyceryl-N,N,N-trimethylhomoserine (18:1(9Z)/18:4(5Z,9Z,12Z,15Z)) <=> 2 H2O + 2 NAD + diacylglyceryl-N,N,N-trimethylhomoserine (18:2(9Z,12Z)/18:4(5Z,9Z,12Z,15Z)) (rxn34947)
- 2 NADH + O2 + 2 H+ + diacylglyceryl-N,N,N-trimethylhomoserine (18:2(9Z,12Z)/18:3(5Z,9Z,12Z)) <=> 2 H2O + 2 NAD + diacylglyceryl-N,N,N-trimethylhomoserine (18:2(9Z,12Z)/18:4(5Z,9Z,12Z,15Z)) (rxn34948)
Consumed in:
- 2 NADH + O2 + 2 H+ + diacylglyceryl-N,N,N-trimethylhomoserine (18:2(9Z,12Z)/18:4(5Z,9Z,12Z,15Z)) <=> 2 H2O + 2 NAD + diacylglyceryl-N,N,N-trimethylhomoserine (18:3(9Z,12Z,15Z)/18:4(5Z,9Z,12Z,15Z)) (rxn34952)